Data on one enzyme class from the literature (BRENDA)
Reaction: [N-(6-aminohexanoyl)]n + H2O = [N-(6-aminohexanoyl)]n-x + [N-(6-aminohexanoyl)]x
Natural substrates and products in Agromyces sp.: nylon hydrolase degrades various aliphatic nylons, including nylon-6 and nylon-66. Nylons are synthetic polymers made from (a) a dicarboxylic acid and a diamine (e.g., for nylon-66 production), (b) an amino acid that is able to undergo self-condensation, or (c) its lactam, such as epsilon-caprolactam (for nylon-6 production). The enzyme reaction proceeds by degrading the solid polymer to soluble oligomers (step 1), followed by degrading the released soluble oligomers into smaller oligomers and/or monomers (step 2). During the polymer degradations, these two steps should proceed simultaneously. Nylon hydrolase (NylC) attacks the polymer chains that are exposed to the solvent, especially at positions where hydrogen-bonding between the polymer chains is partially weakened [Nagai 2014]; nylon-6 polymer + H2O -> ? (nylon-6 is the preferred nyloln substrate) [Nagai 2014]; nylon-66 polymer + H2O -> ? (identification of the reaction product from the nylon-(66-co-64(0.32)) copolymer by nylon hydrolase) [Nagai 2014]
Substrates and products in Agromyces sp.: 6-aminohexanoate cyclic oligomer + H2O -> ? (degree of polymerization > 3. The enzyme produces 6-aminohexanoate from Ahx cyclic oligomers (the NylC-specific substrate) but give no detectable amounts of reaction products from either the 6-aminohexanoate cyclic dimer or the 6-aminohexanoate linear dimer) [Yasuhira 2007]; nylon oligomer + H2O -> ? [Yasuhira 2007]; 6-aminohexanoate cyclic oligomer + H2O -> ? [Negoro 2012]; NylCp2 hydrolyzes Ahx cyclic and linear oligomers (degree of polymerization of more than 3) but has no detectable activity with D,L-Ala-Gly-Gly [Negoro 2012]; nylon-6 + H2O -> ? (enzymatic hydrolysis of nylon-6 by a thermostable NylC mutant. The enzyme hydrolyzes nylon, but the fragments that are produced are still bound to polymer chains through hydrogen bonding. The fragments correspond to oligomers with 13-25 monomeric units. The N-terminal Thr-267 of the 9-kDa subunit is the catalytic residue. The smaller fragents (<10 monomeric subunits) are released from the solid fraction) [Negoro 2012]; development and evaluation of an assay method that enables a quantitative evaluation of the reaction rate of hydrolysis at the interface between the solid and aqueous phases and a quantitative comparison of the degradability for various polyamides, overview. Thin layer product identification [Nagai 2014]; nylon-6 polymer + H2O -> ? (usage of nylon powders as substrates, nylon-6 is the preferred nyloln substrate) [Nagai 2014]; nylon-66 polymer + H2O -> ? (usage of nylon powders as substratesm, nylon-66 is hydrolyzed by the hydrolase, although the extent of degradation of nylon-66 is approximately 60% of that for nylon-6. Identification of the reaction product from the nylon-(66-co-64(0.32)) copolymer by nylon hydrolase) [Nagai 2014]; [N-(6-aminohexanoyl)]n + H2O -> [N-(6-aminohexanoyl)]n-x + [N-(6-aminohexanoyl)]x (linear Ahx-dimer, Ahx-trimer, and Ahx-tetramer, as well as Ahx-linear oligomer, and Ahx-cyclic dimer) [Nagai 2014]
KM in Agromyces sp.: for 6-aminohexanoate cyclic oligomer (Km-value for 6-aminohexanoate cyclic oligomer: 0.49 mg/ml, pH 7.0, 30°C) [Yasuhira 2007]; for 6-aminohexanoate cyclic oligomer (KM 6-aminohexanoate cyclic oligomer: 3.7 mg/ml, pH 7.3, 60°C, mutant enzyme D122G/H130Y/D36A/E236Q) [Negoro 2012]
kcat in Agromyces sp.: 6.5 s-1 for 6-aminohexanoate cyclic oligomer (pH 7.3, 60°C, mutant enzyme D122G/H130Y/D36A/E236Q) [Negoro 2012]
Function in Agromyces sp.: evolution (enzyme NylC is a member of the N-terminal nucleophile hydrolase superfamily) [Nagai 2014]
Variants in Agromyces sp.: D122G (mutation increases the melting temperature by 24°C compared to wild-type enzyme) [Negoro 2012]; D122G/H130Y (mutation increases the melting temperature by 29°C compared to wild-type enzyme) [Negoro 2012]; D122G/H130Y/D36A (mutation increases the melting temperature by 32°C compared to wild-type enzyme) [Negoro 2012]; D122G/H130Y/D36A/E236Q (mutation increases the melting temperature by 36°C compared to wild-type enzyme) [Negoro 2012]; D122G/H130Y/D36A/E263Q (mutations enhance the protein thermostability by 36°C (melting temperature: 88°C). More than 90% of the enzyme activity is retained after incubation of the mutant for 30 min at 70°C) [Negoro 2012]; D122G/H130Y/E263Q (mutation increases the melting temperature by 32°C compared to wild-type enzyme) [Negoro 2012]; D122G/H130Y/L137A (mutation increases the melting temperature by 2°C compared to wild-type enzyme) [Negoro 2012]; G111S (mutation decreases the melting temperature by 9°C compared to wild-type enzyme) [Negoro 2012]; G111S/D122G/H130Y (mutation increases the melting temperature by 26°C compared to wild-type enzyme) [Negoro 2012]; G111S/D122G/H130Y/L137A (mutation decreases the melting temperature by 1°C compared to wild-type enzyme) [Negoro 2012]; H130Y (mutation increases the melting temperature by 11°C compared to wild-type enzyme) [Negoro 2012]; L137A (mutation decreases the melting temperature by 11°C compared to wild-type enzyme) [Negoro 2012]; D122G/H130Y/D36A/E263Q (site-directed mutagenesis, the mutant enzyme hydrolyzes polymeric nylon-6 powder, but the extent of the degradation is low) [Nagai 2014]
Subunits in Agromyces sp.: x * 27000 + x * 9000, SDS-PAGE [Yasuhira 2007]; 4 * (1 * 27000 + 1 * 9000), four identical heterodimers (27 kDa + 9 kDa), which result from the autoprocessing of the precursor protein (36 kDa) constitute the doughnut-shaped quaternary structure, each heterodimer is folded into a single domain, generating a stacked alpha,beta,beta,alpha core structure [Negoro 2012]
Molecular weight in Agromyces sp.: 9000 Da (x * 27000 + x * 9000, SDS-PAGE) [Yasuhira 2007]; 27000 Da (x * 27000 + x * 9000, SDS-PAGE) [Yasuhira 2007]; 27000 Da (4 * (1 * 27000 + 1 * 9000), four identical heterodimers (27 kDa + 9 kDa), which result from the autoprocessing of the precursor protein (36 kDa) constitute the doughnut-shaped quaternary structure, each heterodimer is folded into a single domain, generating a stacked alpha,beta,beta,alpha core structure) [Negoro 2012]
pH optimum in Agromyces sp.: 7.3 (assay at) [Yasuhira 2007, Nagai 2014]; 7.5 [Yasuhira 2007]
Temperature optimum in Agromyces sp.: 60 °C (assay at) [Yasuhira 2007, Nagai 2014]
Thermal stability in Agromyces sp.: 55 °C (30 min, enzyme retains 90% of its activity) [Yasuhira 2007]; 41 °C (melting temperature of of mutant enzyme L137A) [Negoro 2012]; 43 °C (melting temperature of of mutant enzyme G111S) [Negoro 2012]; 51 °C (melting temperature of mutant enzyme G111S/D122G/H130Y/L137A) [Negoro 2012]; 52 °C (melting temperature of wild type enzyme) [Negoro 2012]; 54 °C (melting temperature of mutant enzyme D122G/H130Y/L137A) [Negoro 2012]; 60 °C (melting temperature of the mutant enzyme G111S/D122G/H130Y/L137A/V225M is 60°C) [Negoro 2012]; 63 °C (melting temperature of mutant enzyme H130Y) [Negoro 2012]; 63 °C (melting temperature of of mutant enzyme H130Y) [Negoro 2012]; 70 °C (30 min, more than 90% of enzyme activity of mutant D122G/H130Y/D36A/E263Q is retained) [Negoro 2012]; 76 °C (melting temperature of mutant enzyme D122G) [Negoro 2012]; 76 °C (melting temperature of of mutant enzyme D122G) [Negoro 2012]; 78 °C (melting temperature of mutant enzyme G111S/D122G/H130Y) [Negoro 2012]; 81 °C (melting temperature of of mutant enzyme D122G/H130Y) [Negoro 2012]; 83 °C (melting temperature of mutant enzyme D122G/H130Y/V225M) [Negoro 2012]; 84 °C (melting temperature of mutant enzyme D122G/H130Y/D36A or D122G/H130Y/E263Q) [Negoro 2012]; 88 °C (melting temperature of mutant D122G/H130Y/D36A/E263Q) [Negoro 2012]
Crystal structure in Agromyces sp.: sitting drop vapor diffusion method, using sodium citrate as a precipitant in 0.1 M HEPES buffer pH 7.5 containing 0.2 M NaCl [Yasuhira 2011]; sitting drop vapor diffusion method, using 1.0 M sodium citrate as a precipitant in 0.1 M HEPES buffer (pH 7.5), 0.2 M NaCl [Negoro 2012]
Cloning in Agromyces sp.: expression in Escherichia coli [Yasuhira 2007]; expressed in Escherichia coli JM109 cells [Yasuhira 2011, Negoro 2012]; gene nylCp2, recombinant expression of enzyme quadruple mutant in Escherichia coli straiin JM109 [Nagai 2014]
Purification in Agromyces sp.: ammonium sulfate precipitation, Q Sepharose column chromatography, Sephacryl S-200 gel filtration [Yasuhira 2011]; recombinant quadruple mutant from Escherichia colistraiin JM109 by ammonium sulfate fractionation, anion exchange chromatography, and gel filtration [Nagai 2014]
Application in Agromyces sp.: industry (the partial enzymatic hydrolysis of nylon surfaces by NylC can be used to change the smoothness of nylon fibers) [Negoro 2012]
Reaction and mechanism in Arthrobacter sp.: [N-(6-aminohexanoyl)]n + H2O = [N-(6-aminohexanoyl)]n-x + [N-(6-aminohexanoyl)]x (NylB active site with a tyrosine residue Tyr170, cleavage mechanism of the Ald amide bond in acylation of NylB is as a two-step reaction, various intermediate states, catalytic mechanism, hybrid QM/MM dynamics in combination with free-energy sampling simulations, detailed overview) [Kamiya 2014]; [N-(6-aminohexanoyl)]n + H2O = [N-(6-aminohexanoyl)]n-x + [N-(6-aminohexanoyl)]x (the Tyr170 residue points the NH group towards the proton-acceptor site of an artificial amide bond, reaction mechanism, overview) [Baba 2015]
Natural substrates and products in Arthrobacter sp.: [N-(6-aminohexanoyl)]n + H2O -> [N-(6-aminohexanoyl)]n-x + [N-(6-aminohexanoyl)]x [Nagai 2013, Kamiya 2014, Baba 2015]
Substrates and products in Arthrobacter sp.: N-(4-nitrophenyl)-6-aminohexanamide + H2O -> 4-nitroaniline + 6-aminohexanoate (synthesis method, overview) [Taguchi 2012]; N-(6-aminohexanoyl)-6-aminohexanoate + H2O -> 2 6-aminohexanoate [Taguchi 2012]; nylon-6 polymer + H2O -> ? [Baba 2015]
KM in Arthrobacter sp.: 0.5 mM for N-(4-nitrophenyl)-6-aminohexanamide (pH and temperature not specified in the publication) [Taguchi 2012]; 15 mM for N-(6-aminohexanoyl)-6-aminohexanoate (pH and temperature not specified in the publication) [Taguchi 2012]
kcat in Arthrobacter sp.: 19 s-1 for N-(6-aminohexanoyl)-6-aminohexanoate (pH and temperature not specified in the publication) [Taguchi 2012]
Function in Arthrobacter sp.: evolution (the active site of 6-aminohexanoate-dimer hydrolase, a nylon-6 byproduct-degrading enzyme with a beta-lactamase fold, possesses a Ser112/Lys115/Tyr215 catalytic triad similar to the one of penicillin-recognizing family of serine-reactive hydrolases but includes a unique Tyr170 residue. Three types of nylon-oligomer hydrolases: Ahx-cyclic-dimer hydrolase exist: (NylA), Ahx-linear-dimer (Ald) hydrolase (NylB), and endotype Ahx-oligomer hydrolase (NylC)) [Kamiya 2014]; the active site of 6-aminohexanoate-dimer hydrolase, a nylon-6 byproduct-degrading enzyme with a beta-lactamase fold, possesses a Ser112/Lys115/Tyr215 catalytic triad similar to the one of penicillin-recognizing family of serinereactive hydrolases but includes a unique Tyr170 residue [Kamiya 2014]; the enzyme can adopt two different conformations: a substrate-free form (open form) and a substrate-bound form (closed from), hybrid quantum mechanics/molecular mechanics (QM/MM) dynamical simulations complemented with free energy sampling methods, allow to determine the reaction mechanismin NylB and address one of the possible roles of Tyr170 during the acylation process, enzyme structure and induced-fit process, detailed overview [Kamiya 2014, Baba 2015]; evolution (NylB belongs to the class C of the beta-lactamase family, which is characterized by the presence of a catalytic triad, namely, Ser, Tyr, and Lys, having the ability to promote the hydrolysis of amide and/or ester bonds. Natural selection is responsible for the development of the peculiar hydrolytic activity of Arthrobacter sp. KI72) [Baba 2015]
Variants in Arthrobacter sp.: D15G (site-directed mutagenesis) [Baba 2015]; D181G (site-directed mutagenesis) [Baba 2015]; G181D/H266N (site-directed mutagenesis) [Baba 2015]; G181D/H266N/D370Y (site-directed mutagenesis) [Baba 2015]; P4R (site-directed mutagenesis) [Baba 2015]; S8Q (site-directed mutagenesis) [Baba 2015]; T3A (site-directed mutagenesis) [Baba 2015]; T5S (site-directed mutagenesis) [Baba 2015]; Y170F (site-directed mutagenesis, the Tyr170 is replaced by phenylalanine, which is unable to form a hydrogen bond with the amide bond, thus, resulting in an increase in the activation barrier of more than 10 kcal/mol, but despite the lack of hydrogen bonding between the Y170F and the substrate, the highest free energy barrier for the induced-fit is similar to that of wild-type suggesting that in the induced-fit process, kinetics is little affected by the mutation, hybrid quantum mechanics/molecular mechanics (QM/MM) dynamical simulations) [Baba 2015]
Subunits in Arthrobacter sp.: heterodimer (1 * 27000 + 1 * 9000, SDS-PAGE) [Nagai 2013]
Molecular weight in Arthrobacter sp.: 9000 Da (1 * 27000 + 1 * 9000, SDS-PAGE) [Nagai 2013]; 27000 Da (1 * 27000 + 1 * 9000, SDS-PAGE) [Nagai 2013]
Crystal structure in Arthrobacter sp.: sitting drop vapor diffusion method, with ammonium sulfate as a precipitant in 0.1 M HEPES buffer pH 7.5 containing 0.2 M NaCl and 25% (v/v) glycerol [Nagai 2013]
Cloning in Arthrobacter sp.: expressed in Escherichia coli JM109 cells [Nagai 2013]
Purification in Arthrobacter sp.: ammonium sulfate precipitation, Q Sepharose column chromatography, Sephacryl S-200 and gel filtration [Nagai 2013]
Substrates and products in Flavobacterium sp.: negligible activity with N-(6-aminohexanoyl)-6-aminohexanoate and N-(6-aminohexanoyl)-N-(6-aminohexanoyl)-6-aminohexanoate and the cyclic dimer 1,8-diazacyclotetradecane-2,9-dione [Kakudo 1993]; N-(6-aminohexanoyl)-N-(6-aminohexanoyl)-N-(6-aminohexanoyl)-6-aminohexanoate + H2O -> N-(6-aminohexanoyl)-N-(6-aminohexanoyl)-6-aminohexanoate + N-(6-aminohexanoyl)-N-(6-aminohexanoate)-6-aminohexanoate (endo-type reaction) [Kakudo 1993]; N-(6-aminohexanoyl)-N-(6-aminohexanoyl)-N-(6-aminohexanoyl)-N-(6-aminohexanoate)-6-aminohexanoate + H2O -> N-(6-aminohexanoyl)-N-(6-aminohexanoyl)-6-aminohexanoate + N-(6-aminohexanoyl)-6-aminohexanoate (endo-type reaction) [Kakudo 1993]; nylon oligomer + H2O -> ? (endo-type reaction. Linear oligomers of 6-aminohexanoate such as the tetramer and the pentamer are initially produced and subsequently converted to smaller oligomers such as the dimer. The enzyme predominantly cleaves amide bonds located at the second and third positions from the carbobenzoxy group. This enzyme favors a longer chain of linear oligomer digesting the internal amide bonds preferentially but has no activity toward N-(6-aminohexanoyl)-6-aminohexanoate or 6-aminohexanoate cyclic dimer) [Kakudo 1993]; N-(6-aminohexanoyl)n-6-aminohexanoate + H2O -> N-(6-aminohexanoyl)n-x + N-(6-aminohexanoyl)x-6-aminohexanoate [Negoro 1992]; nylon oligomer + H2O -> ? [Negoro 1992]
Specific activity in Flavobacterium sp.: 2.3 µmol/min/mg (pH 7.2, 30°C) [Kakudo 1993]
Subunits in Flavobacterium sp.: x * 27408 + x * 9513, the enzyme is made of two polypeptide chains arising from an internal cleavage between amino acid residues 266 and 267, calculation from nucleotide sequence [Kakudo 1993]; x * 31000 + x * 9000, the enzyme is made of two polypeptide chains arising from an internal cleavage between amino acid residues 266 and 267, SDS-PAGE [Kakudo 1993]
Molecular weight in Flavobacterium sp.: 9000 Da (x * 31000 + x * 9000, the enzyme is made of two polypeptide chains arising from an internal cleavage between amino acid residues 266 and 267, SDS-PAGE) [Kakudo 1993]; 9513 Da (x * 27408 + x * 9513, the enzyme is made of two polypeptide chains arising from an internal cleavage between amino acid residues 266 and 267, calculation from nucleotide sequence) [Kakudo 1993]; 27408 Da (x * 27408 + x * 9513, the enzyme is made of two polypeptide chains arising from an internal cleavage between amino acid residues 266 and 267, calculation from nucleotide sequence) [Kakudo 1993]; 31000 Da (x * 31000 + x * 9000, the enzyme is made of two polypeptide chains arising from an internal cleavage between amino acid residues 266 and 267, SDS-PAGE) [Kakudo 1993]
pH optimum in Flavobacterium sp.: 7.2 (assay at) [Kakudo 1993]; 7.3 (assay at) [Negoro 1992]
Temperature optimum in Flavobacterium sp.: 30 °C (assay at) [Kakudo 1993, Negoro 1992]
Cloning in Flavobacterium sp.: expression in Escherichia coli [Negoro 1992]
Substrates and products in Kocuria sp.: 6-aminohexanoate cyclic oligomer + H2O -> 6-aminohexanoate (degree of polymerization > 3. The enzyme produces 6-aminohexanoate from Ahx cyclic oligomers (the NylC-specific substrate) but give no detectable amounts of reaction products from either the 6-aminohexanoate cyclic dimer or the 6-aminohexanoate linear dimer) [Yasuhira 2007]; nylon oligomer + H2O -> ? [Yasuhira 2007]
KM in Kocuria sp.: for 6-aminohexanoate cyclic oligomer (Km-value for 6-aminohexanoate cyclic oligomer: 0.44 mg/ml, pH 7.0, 30°C) [Yasuhira 2007]
Subunits in Kocuria sp.: x * 27000 + x * 9000, SDS-PAGE [Yasuhira 2007]
Molecular weight in Kocuria sp.: 9000 Da (x * 27000 + x * 9000, SDS-PAGE) [Yasuhira 2007]; 27000 Da (x * 27000 + x * 9000, SDS-PAGE) [Yasuhira 2007]
pH optimum in Kocuria sp.: 7.3 (assay at) [Yasuhira 2007]; 8 [Yasuhira 2007]
Temperature optimum in Kocuria sp.: 60 °C (assay at) [Yasuhira 2007]
Thermal stability in Kocuria sp.: 60 °C (30 min, enzyme retains 90% of its activity) [Yasuhira 2007]
Cloning in Kocuria sp.: expression in Escherichia coli [Yasuhira 2007]
Substrates and products in Pseudomonas sp.: N-(4-nitrophenyl)-6-aminohexanamide + H2O -> 4-nitroaniline + 6-aminohexanoate (synthesis method, overview) [Taguchi 2012]; N-(6-aminohexanoyl)-6-aminohexanoate + H2O -> 2 6-aminohexanoate [Taguchi 2012]
KM in Pseudomonas sp.: 0.6 mM for N-(6-aminohexanoyl)-6-aminohexanoate (pH and temperature not specified in the publication) [Taguchi 2012]; 2 mM for N-(4-nitrophenyl)-6-aminohexanamide (pH and temperature not specified in the publication) [Taguchi 2012]
kcat in Pseudomonas sp.: 9.2 s-1 for N-(6-aminohexanoyl)-6-aminohexanoate (pH and temperature not specified in the publication) [Taguchi 2012]; 21 s-1 for N-(4-nitrophenyl)-6-aminohexanamide (pH and temperature not specified in the publication) [Taguchi 2012]
Natural substrates and products in Paenarthrobacter ureafaciens: 6-aminohexanoate oligomer + H2O -> 6-aminohexanoate dimer + ? [akehara 2018]
Function in Paenarthrobacter ureafaciens: metabolism (enzymatic degradation of 6-aminohexanoate and its oligomers in Arthrobacter sp. KI7 by the Nyl enzymes. A 6-aminohexanoate oligomer is converted to adipate, pathway overview. 6-Aminohexanoate oligomers are almost completely converted to the monomers (Ahx) by the three nylon oligomer-degrading enzymes, NylA, NylB, and NylC. 6-Aminohexanoate aminotransferase (NylD1) catalyzes the reaction of 6-aminohexanoate to adipate semialdehyde using alpha-ketoglutarate, pyruvate, and glyoxylate as amino acceptors, generating glutamate, alanine, and glycine, respectively. The reaction requires pyridoxal phosphate (PLP) as a cofactor. For further metabolism, adipate semialdehyde dehydrogenase (NylE1) catalyzes the oxidative reaction of adipate semialdehyde to adipate using NADP+ as a cofactor) [akehara 2018]
Source tissue in Paenarthrobacter ureafaciens: Arthrobacter sp. strain KI72 grows on a 6-aminohexanoate oligomer, which is a by-product of nylon-6 manufacturing, as a sole source of carbon and nitrogen [akehara 2018]
Cloning in Paenarthrobacter ureafaciens: gene nylC, phylogenetic analysis and tree [akehara 2018]
Application in Paenarthrobacter ureafaciens: synthesis (bio-based conversion from wastes/byproducts of nylon-6 to adipate (nylon-66 monomer) is possible, when the NADPH generated by the NylE reaction is re-oxidized to NADP+ by coupling a suitable oxidoreductase reaction and the enzyme activity is high enough at a practical level) [akehara 2018]
Natural substrates and products in Escherichia coli: [N-(6-aminohexanoyl)]n + H2O -> [N-(6-aminohexanoyl)]n-x + [N-(6-aminohexanoyl)]x [Negoro 1984]
Substrates and products in Escherichia coli: H2N(CH2)3CO-NH(CH2)5COOH + H2O -> ? (4% activity compared to H2N(CH2)5CO-NH(CH2)5COOH) [Negoro 1984]; H2N(CH2)5CO-NH(CH2)3COOH + H2O -> ? (15% activity compared to H2N(CH2)5CO-NH(CH2)5COOH) [Negoro 1984]; H2N(CH2)5CO-NH(CH2)5COOH + H2O -> ? (100% activity) [Negoro 1984]; H2N(CH2)5CO-NH(CH2)7COOH + H2O -> ? (600% activity compared to H2N(CH2)5CO-NH(CH2)5COOH) [Negoro 1984]
Substrates and products in Agromyces sp. KY5R: 6-aminohexanoate cyclic oligomer + H2O -> ? (degree of polymerization > 3. The enzyme produces 6-aminohexanoate from Ahx cyclic oligomers (the NylC-specific substrate) but give no detectable amounts of reaction products from either the 6-aminohexanoate cyclic dimer or the 6-aminohexanoate linear dimer) [Yasuhira 2007]; nylon oligomer + H2O -> ? [Yasuhira 2007]; 6-aminohexanoate cyclic oligomer + H2O -> ? [Negoro 2012]; NylCp2 hydrolyzes Ahx cyclic and linear oligomers (degree of polymerization of more than 3) but has no detectable activity with D,L-Ala-Gly-Gly [Negoro 2012]; nylon-6 + H2O -> ? (enzymatic hydrolysis of nylon-6 by a thermostable NylC mutant. The enzyme hydrolyzes nylon, but the fragments that are produced are still bound to polymer chains through hydrogen bonding. The fragments correspond to oligomers with 13-25 monomeric units. The N-terminal Thr-267 of the 9-kDa subunit is the catalytic residue. The smaller fragents (<10 monomeric subunits) are released from the solid fraction) [Negoro 2012]
Natural substrates and products in Arthrobacter sp. KI72: [N-(6-aminohexanoyl)]n + H2O -> [N-(6-aminohexanoyl)]n-x + [N-(6-aminohexanoyl)]x [Nagai 2013, Kamiya 2014, Baba 2015]
Substrates and products in Arthrobacter sp. KI72: N-(4-nitrophenyl)-6-aminohexanamide + H2O -> 4-nitroaniline + 6-aminohexanoate (synthesis method, overview) [Taguchi 2012]; N-(6-aminohexanoyl)-6-aminohexanoate + H2O -> 2 6-aminohexanoate [Taguchi 2012]; nylon-6 polymer + H2O -> ? [Baba 2015]
Substrates and products in Kocuria sp. KY2: 6-aminohexanoate cyclic oligomer + H2O -> 6-aminohexanoate (degree of polymerization > 3. The enzyme produces 6-aminohexanoate from Ahx cyclic oligomers (the NylC-specific substrate) but give no detectable amounts of reaction products from either the 6-aminohexanoate cyclic dimer or the 6-aminohexanoate linear dimer) [Yasuhira 2007]; nylon oligomer + H2O -> ? [Yasuhira 2007]
Substrates and products in Pseudomonas sp. NK87: N-(4-nitrophenyl)-6-aminohexanamide + H2O -> 4-nitroaniline + 6-aminohexanoate (synthesis method, overview) [Taguchi 2012]; N-(6-aminohexanoyl)-6-aminohexanoate + H2O -> 2 6-aminohexanoate [Taguchi 2012]

Enzyme: EC 3.5.1.117: 6-aminohexanoate-oligomer endohydrolase.
Class: Hydrolases > Acting on carbon-nitrogen bonds, other than peptide bonds > In linear amides
Synonyms: 6-aminohexanoate oligomer hydrolase, 6-aminohexanoate-dimer hydrolase, 6-aminohexanoate-hydrolase, 6-aminohexanoate-linear-dimer hydrolase, 6-aminohexanoate-oligomer hydrolase, 6-aminohexanoate-oligomer-hydrolase, 6-aminohexanoic acid-oligomer hydrolase, Ahx endo-type-oligomer hydrolase, Ahx-linear-dimer hydrolase, Ahx-oligomer hydrolase, AL2 hydrolase, Ald hydrolase, EII, endo-type 6-aminohexanoate oligomer hydrolase, endotype Ahx-oligomer hydrolase, NylB, NylB-type nylon-oligomer hydrolase, NylC, nylon hydrolase, nylon oligomer hydrolase, nylon oligomer-hydrolyzing enzyme, nylon-oligomer hydrolase, nylonase
KEGG pathways: Microbial metabolism in diverse environments
MetaCyc pathways: nylon-6 oligomer degradation
Protein in Agromyces sp.: nylC (Q1EPR5) [Yasuhira 2007, Yasuhira 2011, Negoro 2012]; gene nylCp2 [Nagai 2014]
Names used in Agromyces sp.: Ahx endo-type-oligomer hydrolase [Yasuhira 2007]; NylC [Yasuhira 2007, Yasuhira 2011, Negoro 2012, Nagai 2014]; Ahx-oligomer hydrolase [Yasuhira 2011]; nylon-oligomer hydrolase [Yasuhira 2011]; 6-aminohexanoate oligomer hydrolase [Negoro 2012]; nylon hydrolase [Negoro 2012, Nagai 2014]; nylonase [Negoro 2012]
Protein in Arthrobacter sp.: studied in [Taguchi 2012, Nagai 2013, Kamiya 2014, Baba 2015]
Names used in Arthrobacter sp.: 6-aminohexanoate-hydrolase [Taguchi 2012]; 6-aminohexanoate-linear-dimer hydrolase [Taguchi 2012]; 6-aminohexanoate-oligomer-hydrolase [Taguchi 2012]; AL2 hydrolase [Taguchi 2012]; NylB [Taguchi 2012, Kamiya 2014, Baba 2015]; nylon oligomer-hydrolyzing enzyme [Taguchi 2012]; NylC [Nagai 2013, Kamiya 2014]; 6-aminohexanoate-dimer hydrolase [Kamiya 2014]; Ahx-linear-dimer hydrolase [Kamiya 2014]; Ald hydrolase [Kamiya 2014]; endotype Ahx-oligomer hydrolase [Kamiya 2014]; NylB-type nylon-oligomer hydrolase [Kamiya 2014]; nylon-oligomer hydrolase [Kamiya 2014]; nylon oligomer hydrolase [Baba 2015]
Protein in Flavobacterium sp.: nylC (Q79F77) [Kakudo 1993, Negoro 1992]; nylC (Q57326) [Kato 1995]
Names used in Flavobacterium sp.: NylC [Kakudo 1993, Negoro 1992, Kato 1995]; endo-type 6-aminohexanoate oligomer hydrolase [Kato 1995]
Protein in Kocuria sp.: nylC (Q1EPR4) [Yasuhira 2007]
Names used in Kocuria sp.: Ahx endo-type-oligomer hydrolase [Yasuhira 2007]; NylC [Yasuhira 2007]
Protein in Pseudomonas sp.: studied in [Taguchi 2012]
Names used in Pseudomonas sp.: 6-aminohexanoate-hydrolase [Taguchi 2012]; 6-aminohexanoate-linear-dimer hydrolase [Taguchi 2012]; 6-aminohexanoate-oligomer-hydrolase [Taguchi 2012]; AL2 hydrolase [Taguchi 2012]; NylB [Taguchi 2012]; nylon oligomer-hydrolyzing enzyme [Taguchi 2012]
Protein in Paenarthrobacter ureafaciens: nylB' (P07062) (i.e. Flacobacterium sp. K172) [akehara 2018]
Names used in Paenarthrobacter ureafaciens: Ahx oligomer hydrolase [akehara 2018]; endo-type 6-aminohexanoate oligomer hydrolase [akehara 2018]; NylC [akehara 2018]; nylon hydrolase [akehara 2018]
Protein in Escherichia coli: studied in [Negoro 1984]
Names used in Escherichia coli: 6-aminohexanoic acid-oligomer hydrolase [Negoro 1984]; EII [Negoro 1984]; NylB [Negoro 1984]
Protein in Agromyces sp. KY5R: nylC (Q1EPR5) [Yasuhira 2007, Yasuhira 2011, Negoro 2012]
Protein in Arthrobacter sp. KI72: studied in [Taguchi 2012, Nagai 2013, Kamiya 2014, Baba 2015]
Protein in Kocuria sp. KY2: nylC (Q1EPR4) [Yasuhira 2007]
Protein in Pseudomonas sp. NK87: studied in [Taguchi 2012]

References:
[Yasuhira 2007] Yasuhira, K.; Tanaka, Y.; Shibata, H.; Kawashima, Y.; Ohara, A.; Kato, D.; Takeo, M.; Negoro, S. 6-Aminohexanoate oligomer hydrolases from the alkalophilic bacteria Agromyces sp. strain KY5R and Kocuria sp. strain KY2 (2007), Appl. Environ. Microbiol., 73, 7099-7102.
[Yasuhira 2011] Yasuhira, K.; Shibata, N.; Tanaka, Y.; Kumagai, N.; Tanaka, Y.; Nagai, K.; Kato, D.; Takeo, M.; Negoro, S.; Higuchi, Y. Crystallization and X-ray diffraction analysis of nylon-oligomer hydrolase (NylC) from Agromyces sp. KY5R (2011), Acta Crystallogr. Sect. F, 67, 892-895.
[Kakudo 1993] Kakudo, S.; Negoro, S.; Urabe, I.; Okada, H. Nylon oligomer degradation gene, nylC, on plasmid pOAD2 from a Flavobacterium strain encodes endo-type 6-aminohexanoate oligomer hydrolase: purification and characterization of the nylC gene product (1993), Appl. Environ. Microbiol., 59, 3978-3980.
[Negoro 1992] Negoro, S.; Kakudo, S.; Urabe, I.; Okada, H. A new nylon oligomer degradation gene (nylC) on plasmid pOAD2 from a Flavobacterium sp. (1992), J. Bacteriol., 174, 7948-7953.
[Negoro 2012] Negoro, S.; Shibata, N.; Tanaka, Y.; Yasuhira, K.; Shibata, H.; Hashimoto, H.; Lee, Y.H.; Oshima, S.; Santa, R.; Oshima, S.; Mochiji, K.; Goto, Y.; Ikegami, T.; Nagai, K.; Kato, D.; Takeo, M.; Higuchi, Y. Three-dimensional structure of nylon hydrolase and mechanism of nylon-6 hydrolysis (2012), J. Biol. Chem., 287, 5079-5090.
[Taguchi 2012] Taguchi, H.; Wakamatsu, M.; Aso, K.; Ono, S.; Shin, T.; Akamatsu, T. A simple assay for 6-aminohexanoate-oligomer-hydrolase using N-(4-nitrophenyl)-6-aminohexanamide (2012), J. Biosci. Bioeng., 114, 586-588.
[Kato 1995] Kato, K.; Ohtsuki, K.; Koda, Y.; Maekawa, T.; Yomo, T.; Negoro, S.; Urabe, I. A plasmid encoding enzymes for nylon oligomer degradation: nucleotide sequence and analysis of pOAD2 (1995), Microbiology, 141, 2585-2590.
[Nagai 2013] Nagai, K.; Yasuhira, K.; Tanaka, Y.; Kato, D.; Takeo, M.; Higuchi, Y.; Negoro, S.; Shibata, N. Crystallization and X-ray diffraction analysis of nylon hydrolase (NylC) from Arthrobacter sp. KI72 (2013), Acta Crystallogr. Sect. F, 69, 1151-1154.
[Negoro 1984] Negoro, S.; Nakamura, S.; Kimura, H.; Fujiyama, K.; Zhang, Y.Z.; Kanzaki, N.; Okada, H. Construction of hybrid genes of 6-aminohexanoic acid-oligomer hydrolase and its analogous enzyme. Estimation of the intramolecular regions important for the enzyme evolution (1984), J. Biol. Chem., 259, 13648-13651.
[Kamiya 2014] Kamiya, K.; Baba, T.; Boero, M.; Matsui, T.; Negoro, S.; Shigeta, Y. Nylon-oligomer hydrolase promoting cleavage reactions in unnatural amide compounds (2014), J. Phys. Chem. Lett., 5, 1210-1216.
[Nagai 2014] Nagai, K.; Iida, K.; Shimizu, K.; Kinugasa, R.; Izumi, M.; Kato, D.; Takeo, M.; Mochiji, K.; Negoro, S. Enzymatic hydrolysis of nylons: quantification of the reaction rate of nylon hydrolase for thin-layered nylons (2014), Appl. Microbiol. Biotechnol., 98, 8751-8761.
[Baba 2015] Baba, T.; Boero, M.; Kamiya, K.; Ando, H.; Negoro, S.; Nakano, M.; Shigeta, Y. Unraveling the degradation of artificial amide bonds in nylon oligomer hydrolase: from induced-fit to acylation processes (2015), Phys. Chem. Chem. Phys., 17, 4492-4504.
[akehara 2018] akehara, I.; Fujii, T.; Tanimoto, Y.; Kato, D.I.; Takeo, M.; Negoro, S. Metabolic pathway of 6-aminohexanoate in the nylon oligomer-degrading bacterium Arthrobacter sp. KI72 identification of the enzymes responsible for the conversion of 6-aminohexanoate to adipate (2018), Appl. Microbiol. Biotechnol., 102, 801-814 .